Fundc1 (MGI:MGI:1919268)
GO-CAM causal activity model. Organism: Mus musculus.

Annotated activities:
- Fundc1 acts causally upstream of or within autophagy of mitochondrion [GO_REF:0000008]
- Fundc1 acts causally upstream of or within response to hypoxia [PMID 22267086]
Other statements:
- Fundc1 (located in mitochondrial outer membrane) [GO_REF:0000008]